An enzyme

Reaction:
* Release of any N-terminal amino acid, including proline, that is linked to proline, even from a dipeptide or tripeptide

Name of this enzyme: Xaa-Pro aminopeptidase
EC 3.4.11.9
Class: Hydrolases > Acting on peptide bonds (peptidases) > Aminopeptidases
Also called: proline aminopeptidase; aminopeptidase P; aminoacylproline aminopeptidase; X-Pro aminopeptidase

Comment:
* A Mn2+-dependent, generally membrane-bound enzyme present in both mammalian and bacterial cells. In peptidase family M24 (methionyl aminopeptidase family)

Orthologs:
* Xaa-Pro aminopeptidase 2 (XPNPEP2, K14208): human XPNPEP2
* Xaa-Pro aminopeptidase (pepP, K01262): human XPNPEP3, XPNPEP1; budding yeast FRA1; Arabidopsis AT1G09300, AT3G05350, APP1; E. coli pepP

History:
* EC 3.4.11.9 created 1972

References:
* Yaron A and Mlynar D. Aminopeptidase-P. Biochem Biophys Res Commun 32:658-63 (1968) PMID:4878817
* Yaron A and Berger A. Aminopeptidase-P. Methods Enzymol 19:522-534 (1970) PMID:4878817
* Fleminger G et al. Fluorogenic substrates for bacterial aminopeptidase P and its analogs detected in human serum and calf lung. Eur J Biochem 125:609-15 (1982) PMID:6749499
* Orawski AT et al. Aminopeptidase P from bovine lung: solubilization, properties, and potential role in bradykinin degradation. Mol Cell Biochem 75:123-32 (1987) PMID:3627107
* Hooper NM et al. Purification and characterization of pig kidney aminopeptidase P. A glycosyl-phosphatidylinositol-anchored ectoenzyme. Biochem J 267:509-15 (1990) PMID:2139778
